Reaction: NADH (MNXM10) + O2 (MNXM735438) + 4-(6-hydroxypyridin-3-yl)-4-oxobutanoate (MNXM8191) = succinate semialdehyde (MNXM172) + 2,5-dihydroxypyridine (MNXM888) + NAD(+) (MNXM8) + H2O (WATER)
Not balanced or not checked.
Compounds:
- NADH (MNXM10; chebi:57945), C21H27N7O14P2, charge -2, SMILES NC(=O)C1=CN([C@@H]2O[C@H](COP(=O)([O-])OP(=O)([O-])OC[C@H]3O[C@@H](N4C=NC5=C4N=CN=C5N)[C@H](O)[C@@H]3O)[C@@H](O)[C@H]2O)C=CC1
- O2 (MNXM735438; chebi:15379), O2, charge 0, SMILES O=O
- 4-(6-hydroxypyridin-3-yl)-4-oxobutanoate (MNXM8191; chebi:66893), C9H8NO4, charge -1, SMILES O=C([O-])CCC(=O)C1=CN=C(O)C=C1
- succinate semialdehyde (MNXM172; chebi:57706), C4H5O3, charge -1, SMILES O=CCCC(=O)[O-]
- 2,5-dihydroxypyridine (MNXM888; chebi:16364), C5H5NO2, charge 0, SMILES OC1=CC=C(O)N=C1
- NAD(+) (MNXM8; chebi:57540), C21H26N7O14P2, charge -1, SMILES NC(=O)C1=CC=C[N+]([C@@H]2O[C@H](COP(=O)([O-])OP(=O)([O-])OC[C@H]3O[C@@H](N4C=NC5=C4N=CN=C5N)[C@H](O)[C@@H]3O)[C@@H](O)[C@H]2O)=C1
- H2O (WATER; mnx:WATER), H2O, charge 0, SMILES [H]O[H]

The same reaction in each source database:
- ModelSEED: NADH + O2 + 3 H+ + 6-Hydroxy-3-succinoylpyridine = H2O + NAD + 4-Oxobutanoate + 2,5-Dihydroxypyridine

Names: 6-hydroxy-3-succinoyl-pyridine 3-monooxygenase; RXN-13081.c
EC numbers: 1.14.13.-
Source identifiers: ModelSEED rxn23367
MetaNetX MNXR176586
